Pathway figure: The His biosynthetic pathway in plants
Paper: The Missing Link in Plant Histidine Biosynthesis: Arabidopsis myoinositol monophosphatase-like2 Encodes a Functional Histidinol-Phosphate Phosphatase. Lindsay N. Petersen, et al. Plant Physiol. 2010 Mar;152(3):1186-1196. PMC2832243, F1
Automatic matches of the figure's words to Homo sapiens gene names (unchecked): HPSE

Caption: The His biosynthetic pathway in plants. Abbreviations used for enzyme names in this work are shown in parentheses, and enzyme commission numbers and Arabidopsis gene loci indicated. Modified after , , and .
